VSIG4 (Homo sapiens): relations recorded in Comparative Toxicogenomics Database
Pathway Commons computed the links between genes from records about chemicals. Many just mean that two genes share a chemical or a treatment in the cited papers.

VSIG4 is affected by 2,2',4,4'-Tetrabromodiphenyl ether [PMID 23146750]; Arsenic Trioxide [PMID 19128835]; CGP 52608 [PMID 28238834]; S-(1,2-dichlorovinyl)-L-cysteine [PMID 35811015]; aflatoxin B1 [PMID 27153756]; all-trans-retinoic acid [PMID 33167477]; benzo[a]pyrene [PMID 20064835, 27901495]; cadmium atom [PMID 35301059]; calcitriol [PMID 26485663]; lipopolysaccharide [PMID 35811015]; medroxyprogesterone acetate [PMID 20843944]; sodium dichromate [PMID 17685462].
VSIG4 is in a complex with RORA.